RHEA:28250: acetoacetyl-CoA synthase

Enzyme classification: EC 2.3.1.194, acetoacetyl-CoA synthase
Equation: malonyl-CoA + acetyl-CoA + H(+) = acetoacetyl-CoA + CO2 + CoA
Left side:
- malonyl-CoA [malonyl-CoA(5−)]: CHEBI:57384; formula C24H33N7O19P3S, charge -5; SMILES CC(C)(COP(=O)([O-])OP(=O)([O-])OC[C@H]1O[C@@H](n2cnc3c(N)ncnc32)[C@H](O)[C@@H]1OP(=O)([O-])[O-])[C@@H](O)C(=O)NCCC(=O)NCCSC(=O)CC(=O)[O-]
- acetyl-CoA [acetyl-CoA(4−)]: CHEBI:57288; formula C23H34N7O17P3S, charge -4; SMILES CC(=O)SCCNC(=O)CCNC(=O)[C@H](O)C(C)(C)COP(=O)([O-])OP(=O)([O-])OC[C@H]1O[C@@H](n2cnc3c(N)ncnc32)[C@H](O)[C@@H]1OP(=O)([O-])[O-]
- H(+) [hydron]: CHEBI:15378; formula H, charge 1; SMILES [H+]
Right side:
- acetoacetyl-CoA [acetoacetyl-CoA(4−)]: CHEBI:57286; formula C25H36N7O18P3S, charge -4; SMILES CC(=O)CC(=O)SCCNC(=O)CCNC(=O)[C@H](O)C(C)(C)COP(=O)([O-])OP(=O)([O-])OC[C@H]1O[C@@H](n2cnc3c(N)ncnc32)[C@H](O)[C@@H]1OP(=O)([O-])[O-]
- CO2 [carbon dioxide]: CHEBI:16526; formula CO2, charge 0; SMILES O=C=O
- CoA [coenzyme A(4−)]: CHEBI:57287; formula C21H32N7O16P3S, charge -4; SMILES CC(C)(COP(=O)([O-])OP(=O)([O-])OC[C@H]1O[C@@H](n2cnc3c(N)ncnc32)[C@H](O)[C@@H]1OP(=O)([O-])[O-])[C@@H](O)C(=O)NCCC(=O)NCCS
Reaction SMILES (left to right): CC(C)(COP(=O)([O-])OP(=O)([O-])OC[C@H]1O[C@@H](N2C=NC3=C2N=CN=C3N)[C@H](O)[C@@H]1OP(=O)([O-])[O-])[C@@H](O)C(=O)NCCC(=O)NCCSC(=O)CC(=O)[O-].CC(=O)SCCNC(=O)CCNC(=O)[C@H](O)C(C)(C)COP(=O)([O-])OP(=O)([O-])OC[C@H]1O[C@@H](N2C=NC3=C2N=CN=C3N)[C@H](O)[C@@H]1OP(=O)([O-])[O-].[H+]>>CC(=O)CC(=O)SCCNC(=O)CCNC(=O)[C@H](O)C(C)(C)COP(=O)([O-])OP(=O)([O-])OC[C@H]1O[C@@H](N2C=NC3=C2N=CN=C3N)[C@H](O)[C@@H]1OP(=O)([O-])[O-].O=C=O.CC(C)(COP(=O)([O-])OP(=O)([O-])OC[C@H]1O[C@@H](N2C=NC3=C2N=CN=C3N)[C@H](O)[C@@H]1OP(=O)([O-])[O-])[C@@H](O)C(=O)NCCC(=O)NCCS
Status: approved, chemically balanced.
Cross-references: KEGG R09527; MetaCyc RXN-11497
Specific form of: an acyl-CoA + malonyl-CoA + H(+) = a 3-oxoacyl-CoA + CO2 + CoA (RHEA:50252)

Enzymes curated in Swiss-Prot (1 proteins, 1 organisms):
- Streptomyces sp. (strain CL190): nphT7, Acetoacetyl CoA synthase NphT7 (D7URV0; experimental; PMID:20534558)

Literature: PMID:20534558
